Compound: Aspartame
KEGG compound C11045

Properties:
- Formula: C14H18N2O5
- Exact mass: 294.1216
- Mol weight: 294.30

Pathways:
- Taste transduction (map04742)

Comment:
- Same as: D02381

Cross-references:
- CAS: 22839-47-0
- PubChem: 13228
- PDB-CCD: PME[PDBj]
- NIKKAJI: J11.477D
